Candidate Homo sapiens genes, from OCR of the figure and alias matching: MYB, PICALM, GIPR
Candidate Mus musculus genes, from OCR of the figure and alias matching: Myb, Picalm, Gipr

Caption: Pathway analysis of differentially expressed genes in RAF265 responding versus nonresponding tumors. Ingenuity software was utilized to recognize pathways connecting genes that were differentially expressed in RAF265 responding versus nonresponding patients. A, Pathway analysis of genes involved in cell development and growth regulation that are differentially expressed in BRAFWT responding tumors to RAF265 versus those not responding to RAF265. B, Pathway analysis of genes involved in cell signaling, nucleotide metabolism, and small molecule biochemistry that are differentially expressed in BRAFWT tumors responding to RAF265 versus those not responding to RAF265. C, Pathway analysis of genes involved in cell signaling interactions that are differentially expressed in RAF265 responding versus nonresponding tumors, irrespective of BRAF mutation status.
Paper: RAF265 Inhibits the Growth of Advanced Human Melanoma Tumors. Yingjun Su, et al. Clin Cancer Res. ;18(8):2184-2198. PMC3724517, F4
Pathway figure: Pathway analysis of differentially expressed genes in RAF265 responding versus nonresponding tumors
